17alpha-Hydroxypregnenolone (cpd03058) in ModelSEED biochemistry

formula C21H32O3, charge 0, mass 332.0; SMILES CC(=O)[C@@]1(O)CC[C@H]2[C@@H]3CC=C4C[C@@H](O)CC[C@]4(C)[C@H]3CC[C@@]21C; InChIKey JERGUCIJOXJXHF-TVWVXWENSA-N

Synonyms: (3beta)-3,17-dihydroxypregn-5-en-20-one; 17-alpha-hydroxypregnenolone; 17-hydroxypregnenolone; 3beta,17-dihydroxypregn-5-en-20-one; 5-pregnen-3beta,17alpha-diol-20-one

KEGG C05138; MetaCyc CPD66-23; ChEBI 28750; BiGG 17ahprgnlone

Formed in:
- NADPH + O2 + 17alpha,20alpha-Dihydroxycholesterol => H2O + NADP + H+ + Isohexanal + 17alpha-Hydroxypregnenolone (rxn03197, EC 1.14.15.6)
- O2 + Pregnenolone + AH2 <=> H2O + 17alpha-Hydroxypregnenolone + A (rxn06482, EC 1.14.99.9)
- 2 O2 + 4 H+ + 17alpha,20alpha-Dihydroxycholesterol + 4 Reduced adrenodoxin <=> 3 H2O + Isohexanal + 17alpha-Hydroxypregnenolone + 4 Oxidized adrenodoxin (rxn11614, EC 1.14.15.6)
- NADPH + O2 + H+ + Pregnenolone => H2O + NADP + 17alpha-Hydroxypregnenolone (rxn26971, EC 1.14.99.9)
- O2 + Pregnenolone + Reduced flavin <=> H2O + H+ + 17alpha-Hydroxypregnenolone + Flavin (rxn41065, EC 1.14.14.19)
- O2 + Pregnenolone + reduced [NADPH--hemoprotein reductase] <=> H2O + H+ + 17alpha-Hydroxypregnenolone + oxidized [NADPH--hemoprotein reductase] (rxn52917)
Consumed in:
- NAD + 17alpha-Hydroxypregnenolone <=> NADH + H+ + 17alpha-Hydroxyprogesterone (rxn02385, EC 1.1.1.145, 5.3.3.1)
- NADP + 17alpha-Hydroxypregnenolone <=> NADPH + H+ + 17alpha-Hydroxyprogesterone (rxn02386, EC 1.1.1.145, 5.3.3.1)
- NADPH + O2 + 17alpha-Hydroxypregnenolone => H2O + NADP + Acetate + DHA (rxn02443, EC 4.1.2.30)
- NADPH + O2 + H+ + 17alpha-Hydroxypregnenolone => H2O + NADP + 17alpha,21-Dihydroxypregnenolone (rxn03196, EC 1.14.99.10)
- NADH + 17alpha-Hydroxypregnenolone => NADP + 17alpha,21-Dihydroxypregnenolone (rxn03645)
- 17alpha-Hydroxypregnenolone <=> Acetaldehyde + DHA (rxn12159, EC 4.1.2.30)
- O2 + 17alpha-Hydroxypregnenolone + AH2 <=> H2O + Acetate + DHA + A (rxn12160, EC 1.14.99.9)
- 2 NADPH + O2 + 2 H+ + 17alpha-Hydroxypregnenolone => 2 H2O + 2 NADP + Acetaldehyde + DHA (rxn26972, EC 4.1.2.30)
- NAD + 17alpha-Hydroxypregnenolone <=> NADH + H+ + pregn-5-ene-3,20-dione-17-ol (rxn26980, EC 1.1.1.145)
- O2 + 17alpha-Hydroxypregnenolone + Reduced flavin <=> H2O + Acetate + 2 H+ + DHA + Flavin (rxn43053, EC 1.14.14.32)
- O2 + 17alpha-Hydroxypregnenolone + reduced [NADPH--hemoprotein reductase] <=> H2O + Acetate + 2 H+ + DHA + oxidized [NADPH--hemoprotein reductase] (rxn52919)